Left side:
- 6-hydroxymellein: CHEBI:16368; formula C10H10O4, charge 0; SMILES C[C@@H]1Cc2cc(O)cc(O)c2C(=O)O1
- (2E,6E)-farnesyl diphosphate [2-trans,6-trans-farnesyl diphosphate(3−)]: CHEBI:175763; formula C15H25O7P2, charge -3; SMILES CC(C)=CCC/C(C)=C/CC/C(C)=C/COP(=O)([O-])OP(=O)([O-])[O-]
Right side:
- verruculide C: CHEBI:156409; formula C25H34O4, charge 0; SMILES CC(C)=CCC/C(C)=C/CC/C(C)=C/Cc1c(O)cc(O)c2c1C[C@@H](C)OC2=O
- diphosphate [diphosphate(3−)]: CHEBI:33019; formula HO7P2, charge -3; SMILES O=P([O-])([O-])OP(=O)([O-])O
Reaction SMILES (left to right): [H][C@@]1(C)CC2=CC(O)=CC(O)=C2C(=O)O1.CC(C)=CCC/C(C)=C/CC/C(C)=C/COP(=O)([O-])OP(=O)([O-])[O-]>>CC(C)=CCC/C(C)=C/CC/C(C)=C/CC1=C2C[C@@H](C)OC(=O)C2=C(O)C=C1O.O=P([O-])([O-])OP(=O)([O-])O
Status: approved, chemically balanced.

Enzymes curated in Swiss-Prot (1 proteins, 1 organisms):
- Talaromyces verruculosus (Penicillium verruculosum): cdmH, 6-hydroxymellein 5-farnesyltransferase cdmH (A0A3G9GNJ4; physiological direction left-to-right; experimental; PMID:30417647)

Literature: PMID:30417647

These participants make up RHEA:65252: 6-hydroxymellein + (2E,6E)-farnesyl diphosphate = verruculide C + diphosphate
